Relations of Homo sapiens TEKT1 in Comparative Toxicogenomics Database, through Pathway Commons

TEKT1 is affected by 4,4'-sulfonyldiphenol [PMID 31601247]; butane-2,3-dione [PMID 30710127]; cadmium atom [PMID 35301059]; pentane-2,3-dione [PMID 30710127].